psi-tectorigenin
Homo sapiens, Comparative Toxicogenomics Database, MeSH C055439

Interactions in context:
- CSF2 protein affects the susceptibility to [Nitroblue Tetrazolium co-treated with psi-tectorigenin] (PMID 8471626)
